exosome complex component CSL4
KEGG ortholog K07573
Symbol: CSL4, EXOSC1

## Pathways
- RNA degradation (map03018)

## Diseases
- Pontocerebellar hypoplasia (H00897)

## Functional classification
- KEGG Orthology (KO) > Brite Hierarchies > Protein families: genetic information processing > Messenger RNA biogenesis
- Messenger RNA biogenesis > Eukaryotic type > mRNA degradation factors > 3'-5' decay > Core exosome factors
- Messenger RNA biogenesis > Prokaryotic type > Archeal mRNA degradation factors > Exosome components > Core exosome

## Genes in model organisms
- Homo sapiens (human): EXOSC1
- Mus musculus (house mouse): Exosc1
- Drosophila melanogaster (fruit fly): Csl4
- Caenorhabditis elegans (nematode): exos-1
- Saccharomyces cerevisiae (budding yeast): CSL4
- Arabidopsis thaliana (thale cress): AT5G38890
- Rattus norvegicus (rat): Exosc1
- Danio rerio (zebrafish): exosc1
- Schizosaccharomyces pombe (fission yeast): csl4
- Oryza sativa japonica (Japanese rice): 4331133

## Cross-references
- COG: COG1096

## References
- Allmang C et al. The yeast exosome and human PM-Scl are related complexes of 3' - 5' exonucleases. Genes Dev 13:2148-58 (1999) doi:10.1101/gad.13.16.2148
